Tetrachlorodibenzodioxin
Platichthys flesus, Comparative Toxicogenomics Database, MeSH D013749

Tetrachlorodibenzodioxin results in increased expression of protein:
- CYP1A (PMID 10720744)
